MNXR172610: L-iditol 2-dehydrogenase

Reaction: NADH (MNXM10) + Unknown (MNXM1104963) = (S)-styrene glycol (MNXM504793) + NAD(+) (MNXM8)
Not balanced or not checked.
Compounds:
- NADH (MNXM10; chebi:57945), C21H27N7O14P2, charge -2, SMILES NC(=O)C1=CN([C@@H]2O[C@H](COP(=O)([O-])OP(=O)([O-])OC[C@H]3O[C@@H](N4C=NC5=C4N=CN=C5N)[C@H](O)[C@@H]3O)[C@@H](O)[C@H]2O)C=CC1
- Unknown (MNXM1104963; sabiorkM:7)
- (S)-styrene glycol (MNXM504793; chebi:231714), C8H10O2, charge 0, SMILES OC[C@@H](O)C1=CC=CC=C1
- NAD(+) (MNXM8; chebi:57540), C21H26N7O14P2, charge -1, SMILES NC(=O)C1=CC=C[N+]([C@@H]2O[C@H](COP(=O)([O-])OP(=O)([O-])OC[C@H]3O[C@@H](N4C=NC5=C4N=CN=C5N)[C@H](O)[C@@H]3O)[C@@H](O)[C@H]2O)=C1
EC numbers: 1.1.1.14 (L-iditol 2-dehydrogenase)

The same reaction in each source database:
- SABIO-RK 14786: NAD+ + 1-Phenyl-1,2-ethanediol = Unknown + NADH + H+
